Organism: Homo sapiens

Regulation collected from pathway and interaction resources:
1. E2F4 (Transcription factor E2F4) regulates transcription of [this gene product] [HTRIdb; PMID 17531812]

Intercellular roles and location: extracellular, intracellular, ligand, secreted

Target: CLCF1
Identifier: Q9UBD9
Protein name: Cardiotrophin-like cytokine factor 1